MNXR190962: Ecgonine methyl esterase (ER)

Reaction: ecgonine methyl ester (MNXM1104153) + H2O (WATER) = ecgonine (MNXM1106116) + H(+) (MNXM1) + methanol (MNXM729799)
Mass and charge balanced.
Compounds:
- ecgonine methyl ester (MNXM1104153; chebi:59908), C10H18NO3, charge 1, SMILES COC(=O)[C@@H]1[C@H]2CC[C@@H](C[C@@H]1O)[NH+]2C
- H2O (WATER; mnx:WATER), H2O, charge 0, SMILES [H]O[H]
- ecgonine (MNXM1106116; chebi:4743), C9H15NO3, charge 0, SMILES CN1[C@H]2CC[C@@H]1[C@@H](C(=O)O)[C@@H](O)C2
- H(+) (MNXM1; mnx:PROTON), H, charge 1, SMILES [H+]
- methanol (MNXM729799; chebi:17790), CH4O, charge 0, SMILES [H]OC([H])([H])[H]
EC numbers: 3.1.1.-

The same reaction in each source database:
- BiGG EGMESTr (Ecgonine methyl esterase (ER)): H+ + Ecgon r + Methanol = H2O H2O + Ecgonine methyl ester
- KEGG R06729: Ecgonine methyl ester + H2O <=> Ecgonine + Methanol
- ModelSEED rxn04560 (R06729): H2O + Methyl ecgonine = H+ + Methanol + Ecgonine
- VMH EGMESTr: Water + ecgoninium methyl ester(1+) => h + ecgonine + methanol
